MNXR120488: reaction in the MetaNetX namespace

Reaction: O-[S-(L-seryl)pantetheine-4'-phosphoryl]-L-serine residue (MNXM148018) + AMP (MNXM728294) = a holo-[L-seryl-carrier protein] (MNXM162919) + L-seryl-5'-AMP (MNXM726941)
Mass and charge balanced.

The same reaction in each source database:
- MetaCyc RXN-16905: a holo-[L-seryl-carrier protein] + (L-seryl)adenylate => an L-seryl-[L-seryl-carrier protein] + AMP + H+
